Canertinib
Mus musculus, Comparative Toxicogenomics Database, MeSH C420268

Interactions in context:
- Canertinib inhibits the reaction [Acetaminophen results in increased transport of AIFM1 protein] (PMID 28123000)
- Canertinib inhibits the reaction [Acetaminophen promotes the reaction [[CCND1 protein binds to and results in increased activity of CDK4 protein] which results in increased phosphorylation of RB1 protein]] (PMID 28123000)
- Canertinib inhibits the reaction [Acetaminophen results in increased expression of CCND1 protein] (PMID 28123000)
- Canertinib inhibits the reaction [Acetaminophen results in increased expression of CDK4 protein] (PMID 28123000)
- Canertinib inhibits the reaction [Acetaminophen affects the localization of EGFR protein] (PMID 28123000)
- Canertinib inhibits the reaction [Acetaminophen results in increased phosphorylation of and results in increased activity of EGFR protein] (PMID 28123000)
- Canertinib inhibits the reaction [Acetaminophen results in increased transport of ENDOG protein] (PMID 28123000)
- Canertinib inhibits the reaction [Acetaminophen results in increased phosphorylation of RB1 protein] (PMID 28123000)

Effects on cell and tissue processes:
- [[Canertinib inhibits the reaction [Acetaminophen promotes the reaction [[CCND1 protein binds to and results in increased activity of CDK4 protein] which results in increased phosphorylation of RB1 protein]]] which results in increased regulation of cell cycle] which results in decreased liver regeneration, in Liver (PMID 28123000)
- Canertinib inhibits the reaction [EGFR protein results in increased liver regeneration], in Liver (PMID 28123000)
- Canertinib results in decreased liver regeneration, in Liver (PMID 28123000)
- [Acetylcysteine co-treated with Canertinib] inhibits the reaction [Acetaminophen results in increased necrotic cell death], in Liver (PMID 28123000)
